Organism: Pseudomonas fluorescens (strain ATCC BAA-477 / NRRL B-23932 / Pf-5)

Member: Cysteine desulfurase IscS, gene iscS (PFL_4965), UniProt Q4K6T8, EC 2.8.1.7
  (sulfur carrier)-H + L-cysteine = (sulfur carrier)-SH + L-alanine [RHEA:43892]
  Cofactors: pyridoxal 5'-phosphate
  Location: Cytoplasm
  Function: Master enzyme that delivers sulfur to a number of partners involved in Fe-S cluster assembly, tRNA modification or cofactor biosynthesis. Catalyzes the removal of elemental sulfur atoms from cysteine to produce alanine. Functions as a sulfur delivery protein for Fe-S cluster synthesis onto IscU, an Fe-S scaffold assembly protein, as well as other S acceptor proteins.
  Evidence for the pathway: by sequence model

Pathway: iron-sulfur cluster biosynthesis (cofactor biosynthesis) in Pseudomonas fluorescens (strain ATCC BAA-477 / NRRL B-23932 / Pf-5).
